Pathway figure: Comprehensive Association Analysis of Homocysteine Metabolic Pathway Genes in Singaporean Chinese with Ischemic Stroke
Paper: A Comprehensive Association Analysis of Homocysteine Metabolic Pathway Genes in Singaporean Chinese with Ischemic Stroke. Hui-Qi Low, et al. PLoS One. 2011;6(9):e24757. PMC3174208, F1
Text mining of the figure suggests these Homo sapiens genes: DHFR, MAT1A, SLC19A1, AMD1, FOLR1, SHMT1, SHMT2, TYMS, MTHFD1, TCN1, MTHFD2, BHMT, TCN2, NNMT, MTR, MTRR, CHDH, MTHFR, AHCY, PON1, CBS, CTH

Caption: For gene names, refer to .(Figure adapted from Souto JC, Blanco-Vaca F, Soria JM, Buil A, Almasy L, et al. (2005) A genomewide exploration suggests a new candidate gene at chromosome 11q23 as the major determinant of plasma homocysteine levels: results from the GAIT project. Am J Hum Genet 76: 925-933.)
